A KEGG ortholog group

Functional classification:
KEGG Orthology (KO) > Not Included in Pathway or Brite > Unclassified: metabolism > Enzymes with EC numbers
Enzymes > 2. Transferases > 2.1  Transferring one-carbon groups > 2.1.1  Methyltransferases > 2.1.1.175  this ortholog

The ortholog described above: tricin synthase
KEGG ortholog K18883
Symbol: ROMT
EC: 2.1.1.175

Genes in model organisms:
Oryza sativa japonica (Japanese rice): COA20, OsJ_27815

References:
Lee YJ et al. Cation dependent O-methyltransferases from rice. Planta 227:641-7 (2008) doi:10.1007/s00425-007-0646-4
